A human signalling or metabolic network element (an asterisk marks a variant)

[Definition]
Core -> CFLAR -| CASP8

[Steps]
Step 1: Core activates CFLAR.
Step 2: CFLAR inhibits CASP8.

[Perturbants]
K22271 (Core)  Core; HCV core protein

[Genes]
CFLAR; CASP8 and FADD like apoptosis regulator (GeneID 8837)
CASP8; caspase 8 (GeneID 841)

Name of this network: HCV core to extrinsic apoptotic pathway
KEGG network element N00528, Homo sapiens
Type: Pathogen

[Network maps]
Apoptosis (nt06524)
Hepatocellular carcinoma (nt06263)
Hepatitis C virus (HCV) (nt06163)

[Pathways]
Hepatitis C (hsa05160)

[Diseases]
Hepatocellular carcinoma (H00048)

[References]
Kim H and Ray R. Evasion of TNF-alpha-mediated apoptosis by hepatitis C virus. Methods Mol Biol 1155:125-32 (2014) doi:10.1007/978-1-4939-0669-7_11
Saito K et al. Hepatitis C virus core protein inhibits tumor necrosis factor alpha-mediated apoptosis by a protective effect involving cellular FLICE inhibitory protein. J Virol 80:4372-9 (2006) doi:10.1128/JVI.80.9.4372-4379.2006
